# mtlR regulon

Organism: Bacillus subtilis 168
Source: SubtiWiki

transcriptional activator, PRD-type

Activated targets (3):
Operon mtlA-mtlF-mtlD
  - mtlA (BSU_03981), mannitol-specific PTS, EIICB
  - mtlF (BSU_03982), mannitol-specific PTS, EIIA
  - mtlD (BSU_03990), mannitol-1-phosphate 5-dehydrogenase

Regulator gene: transcriptional regulator, PTS-dependent activator
Function: regulation of mannitol utilization
Locus: BSU_04160
